MNXR172976: reaction in the MetaNetX namespace

Reaction: Asp-Pro-Arg + coumarin 120 = Asp-Pro-Arg-7-Amino-4-methylcoumarin + H2O
Not balanced or not checked.
EC numbers: 3.4.21

The same reaction in each source database:
- SABIO-RK 15210: H2O + Asp-Pro-Arg-7-Amino-4-methylcoumarin = NH2Mec + Asp-Pro-Arg
